Caption: Metabolic pathway showing the production and itaconate via the TCA cycle and metabolism to pyruvate via itaconyl-CoA and citramalyl-CoA. Cis-aconitate is produced from citrate and isocitrate by aconitase (AC). This is converted to itaconate by cis-aconitate decarboxylase (cADC) which is then converted to itaconyl-CoA via succinate thiokinase (STK). Itaconyl-CoA is converted to citramalyl-CoA by methylglutaconyl-CoA hydratase (MGTK) which is then converted to pyruvate and acetyl CoA [].
Paper: Changes in Plasma Itaconate Elevation in Early Rheumatoid Arthritis Patients Elucidates Disease Activity Associated Macrophage Activation. Rónán Daly, et al. Metabolites. 2020 Jun;10(6):241. PMC7344783, F3
Pathway figure: Metabolic pathway showing the production and itaconate via the TCA cycle and metabolism to pyruvate via itaconyl-CoA and citramalyl-CoA
